unm_swuv17a (ZFIN:ZDB-GENE-150729-18)
Organism: Danio rerio
Type: Gene Ontology causal activity model

Annotated activities:
- ZDB-GENE-150729-18 acts causally upstream of or within digestive tract development [mutant phenotype: PMID 25824031]
- ZDB-GENE-150729-18 acts causally upstream of or within liver development [mutant phenotype: PMID 25824031]